HSPA5 (heat shock 70kDa protein 5 (glucose-regulated protein, 78kDa))
Signalling relations curated in SPIKE. Organism: Homo sapiens.

Upstream: MYC activates (+) HSPA5 by transcription regulation. MYC putative target genes [Zeller 2006, PMID 17093053]
Upstream: ATM regulates (effect not stated) HSPA5 by phosphorylation. Shelly
Upstream: ATR regulates (effect not stated) HSPA5 by phosphorylation. QIN [Mu 2007, PMID 17478428]
Upstream: E2F1 inhibits (-) HSPA5 by dephosphorylation [Racek 2008, PMID 18840615]
Downstream: HSPA5 inhibits (-) ERN2 by physical interaction [Gorman 2008, PMID 18624755]
Downstream: HSPA5 inhibits (-) EIF2AK3 by physical interaction [Gorman 2008, PMID 18624755]
Downstream: HSPA5 inhibits (-) ERN1 by physical interaction [Gorman 2008, PMID 18624755]
Downstream: HSPA5 inhibits (-) ATF6 by physical interaction [Gorman 2008, PMID 18624755]
Downstream: HSPA5 regulates (effect not stated) PRNP. Extracted automatically from Kegg XML filespath:hsa05060
Interacts with: PRKAA1 (Y2H) [PMID 17145710]; PRNP (IP) [PMID 16713569]; PRIM1 [PMID 14743216]; EIF2AK3 (Y2H) [PMID 11907036, 17145710]; PTEN [PMID 18064632]; RIPK1 (Y2H) [PMID 14743216, 17145710]; RPAIN [PMID 14743216]; IKBKG (Y2H) [PMID 14743216, 17145710]; ERP29 (IP) [PMID 16713569]; TBK1 (Y2H) [PMID 14743216, 17145710]; DPYSL5 (IP) [PMID 16169070]; RELB (Y2H) [PMID 14743216, 17145710]; RELA (Y2H) [PMID 14743216, 17145710]; REL (Y2H) [PMID 17145710]; MAP3K8 (Y2H) [PMID 17145710]; TAB2 (Y2H) [PMID 14743216, 17145710]; MPRIP [PMID 14743216]; CFTR (Y2H) [PMID 17145710]; RIPK3 (Y2H) [PMID 14743216, 17145710]; ERN1 [PMID 12637535]; NDRG1 (Y2H) [PMID 17145710, 17220478]; TAB1 (Y2H) [PMID 14743216, 17145710]; BCAR1 (IP) [PMID 16169070]; CROT [PMID 14743216]; YWHAZ [PMID 15161933]
Interacts with: YWHAB [PMID 15324660]; EGFR (Y2H) [PMID 17145710]; SREBF2 (Y2H) [PMID 20936779]; CAV2 [PMID 19632185]; APC (Y2H) [PMID 20936779]; MAP3K1 (Y2H) [PMID 14743216, 17145710]; MAP3K3 (Y2H) [PMID 14743216, 17145710]; PWAR4 (IP) [PMID 19632185]; CASP8 [PMID 19632185]; TRAF2 (Y2H) [PMID 14743216, 17145710]; TRAF6 (Y2H) [PMID 14743216, 17145710]; TP53 (IP) [PMID 17184779]; TNFRSF1A (Y2H) [PMID 14743216, 17145710]; TNFRSF1B (Y2H) [PMID 14743216, 17145710]; MAP3K7 (Y2H) [PMID 14743216, 17145710]; PSME3 (IP) [PMID 16169070, 16713569]; NFKBIB (Y2H) [PMID 14743216, 17145710]; NFKBIE (Y2H) [PMID 14743216, 17145710]; NFKB2 (Y2H) [PMID 14743216, 17145710]; NFKBIA (Y2H) [PMID 14743216, 17145710]; NFKB1 (IP) [PMID 14743216]; TANK (Y2H) [PMID 14743216, 17145710]; MTNR1A (Y2H) [PMID 17145710]; MTNR1B (Y2H) [PMID 17145710]; STMN1 (IP) [PMID 16713569]
Interacts with: MAP4K4 [PMID 14743216]; GRB2 (Y2H) [PMID 20936779]; MAP3K14 (Y2H) [PMID 14743216, 17145710]; IGHM (IP) [PMID 16713569]; IKBKB (Y2H) [PMID 14743216, 17145710]; DDX24 (IP) [PMID 16169070]; ZHX2 (IP) [PMID 18064632]